Chenodeoxycholic Acid
Rattus, Comparative Toxicogenomics Database, MeSH D002635

Interactions in context:
- ABCB11 protein affects the transport of Chenodeoxycholic Acid (PMID 15297262)
- SLC10A1 protein affects the transport of Chenodeoxycholic Acid (PMID 15297262)
